GP VI:phosphorylated Fc Epsilon R1 gamma:Collagen (GP VI:phosphorylated Fc Epsilon R1 gamma:Collagen IV: Syk complex [plasma membrane])
Signalling relations curated in SPIKE. Organism: Homo sapiens.
Generated from Reactome GP_VI_phosphorylated_Fc_Epsilon_R1_gamma_Collagen_IV__Syk_complex__plasma_membrane_1

- Complex with members: SYK, GP VI:Fc Epsilon R1 gamma:Collagen IV complex
- Downstream: GP VI:phosphorylated Fc Epsilon R1 gamma:Collagen activates (+) PLCG2 by phosphorylation. At the beginning of this reaction, 1 molecule of 'Phospholipase C gamma 2' is present. At the end of this reaction, 1 molecule of 'Phosphorylated phospholipase C gamma 2' is present.

This reaction is mediated by the 'protein-tyrosine kinase activity' of 'GP VI:phosphorylated Fc Epsilon R1 gamma:Collagen IV: Syk complex'.
Generated from reactome catalysis protein_tyrosine_kinase_activity_of_GP_VI_phosphorylated_Fc_Epsilon_R1_gamma_Collagen_IV__Syk_complex__plasma_membrane_ and reaction Syk-mediated phosphorylation of Phospholipase C gamma 2 [Gibbins, JM 1997, PMID 9280292]